An enzyme

## Reaction
* [(1->4)-alpha-D-glucosyl]n + phosphate = [(1->4)-alpha-D-glucosyl]n-1 + alpha-D-glucose 1-phosphate

## Reactions in KEGG
* Starch + Orthophosphate <=> Amylose + D-Glucose 1-phosphate (R02111)
* 1,4-alpha-D-Glucan(n) + Orthophosphate <=> 1,4-alpha-D-Glucan(n-1) + D-Glucose 1-phosphate (R06050)
* Starch + Orthophosphate <=> 1,4-alpha-D-Glucan + D-Glucose 1-phosphate (R06185)
* Amylose + Orthophosphate <=> Amylose + D-Glucose 1-phosphate (R01821)

## Substrates
* [(1->4)-alpha-D-glucosyl]n; phosphate

## Products
* [(1->4)-alpha-D-glucosyl]n-1; alpha-D-glucose 1-phosphate

## Pathways
* Starch and sucrose metabolism (map00500)
* Metabolic pathways (map01100)
* Biosynthesis of secondary metabolites (map01110)

Name of this enzyme: glycogen phosphorylase
EC 2.4.1.1
Class: Transferases > Glycosyltransferases > Hexosyltransferases
Systematic name: (1->4)-alpha-D-glucan:phosphate alpha-D-glucosyltransferase
Also called: muscle phosphorylase a and b; amylophosphorylase; polyphosphorylase; amylopectin phosphorylase; glucan phosphorylase; alpha-glucan phosphorylase; 1,4-alpha-glucan phosphorylase; glucosan phosphorylase; granulose phosphorylase; maltodextrin phosphorylase; muscle phosphorylase; myophosphorylase; potato phosphorylase; starch phosphorylase; 1,4-alpha-D-glucan:phosphate alpha-D-glucosyltransferase; phosphorylase (ambiguous)

## Comment
* This entry covers several enzymes from different sources that act in vivo on different forms of (1->4)-alpha-D-glucans. Some of these enzymes catalyse the first step in the degradation of large branched glycan polymers - the phosphorolytic cleavage of alpha-1,4-glucosidic bonds from the non-reducing ends of linear poly(1->4)-alpha-D-glucosyl chains within the polymers. The enzyme stops when it reaches the fourth residue away from an alpha-1,6 branching point, leaving a highly branched core known as a limit dextrin. The accepted name of the enzyme should be modified for each specific instance by substituting "glycogen" with the name of the natural substrate, e.g. maltodextrin phosphorylase, starch phosphorylase, etc.

## Orthologs
* glycogen phosphorylase (PYG, glgP, K00688): human PYGB, PYGL, PYGM; budding yeast GPH1; Arabidopsis PHS1, PHS2; E. coli malP, glgP
* glycogen phosphorylase/synthase (K16153)

## History
* EC 2.4.1.1 created 1961, modified 2013

## References
* Hanes CS. The breakdown and synthesis of starch by an enzyme from pea seeds. Proc R Soc Lond B Biol Sci 128:421-450 (1940)
* Green AA and Cori GT. Crystalline muscle phosphorylase. I. Preparation, properties, and molecular weight. J Biol Chem 151:21-29 (1943)
* BAUM H and GILBERT GA. A simple method for the preparation of crystalline potato phosphorylase and Q-enzyme. Nature 171:983-4 (1953) PMID:13063502
* COWGILL RW. Lobster muscle phosphorylase: purification and properties. J Biol Chem 234:3146-53 (1959) PMID:13812491
* Chen GS and Segel IH. Purification and properties of glycogen phosphorylase from Escherichia coli. Arch Biochem Biophys 127:175-86 (1968) PMID:4878695
* Fischer EH et al. The structure, function and control of glycogen phosphorylase. In: Campbell PN, Greville GD (eds). Essays in Biochemistry. Vol. 6. London and New York: Academic Press; 1970. p. 23-68.
